A pathway in Homo sapiens.

How the pathway is wired:
- NTN4 -> NEO1
- PTK2B -> UNC5B {P}
- UNC5B {P} -> ROBO4
- UNC5B {P} -> CDH5 (dashed line)
- UNC5B {P} -> KDR {Y951} (dashed line)
- UNC5B {P} -> UNC5B
- UNC5B {P} -> PTPN11
- UNC5B {P} -> PTK2 {Y576, Y397} (dashed line)
- UNC5B {P} -> SRC {P}
- UNC5B {P} -> SRC {P} (dashed line)
- UNC5B {P} -> INPP5D
- UNC5B {P} -> RAC1 (dashed line)
- UNC5B {P} -> FYN {P}
- UNC5B {P} -> PRKCA
- UNC5B {P} -> RGMA
- UNC5B {P} -> PLEKHH1
- UNC5B {P} -> DCSTAMP
- UNC5B {P} -> PPP2CA (PPP1CA) {Y307}
- UNC5B {P} -> AGAP2 {S472, Y}
- UNC5B {P} -> NEO1
- UNC5B {P} -> RHOA (dashed line)
- UNC5B {P} -> DAPK1 {S308}
- UNC5B {P} -> PPP2R1B
- UNC5B {P} -> ARHGEF12 {P}
- UNC5B {P} -> PPP1CA
- UNC5B {P} -> TP53 (dashed line)
- UNC5B {P} -> YAP1 {S127, S397}
- UNC5B {P} -> CIP2A
- UNC5B {P} drives transcription or translation of CTGF (CCN2) (this step -> RGMA (transcription/translation); this step -> NEO1 (transcription/translation); this step -> IL6 (RLF) (transcription/translation); this step -> CCL2 (transcription/translation); this step -> PTPA (transcription/translation); this step -> ARHGEF12 (transcription/translation); this step -> TNF (transcription/translation); this step -> IL1A (transcription/translation); this step -> IL10 (transcription/translation); this step -> COL1A (COL1A1) (transcription/translation); this step -> ALPL (transcription/translation); this step -> ICAM1 (transcription/translation); this step -> VCAM1 (transcription/translation); this step -> SELE (transcription/translation); dashed line)
- PTPN11 -> PIK3CA (dashed line)
- PTPN11 -> RAF1 {P} (dashed line)
- PIK3CA -> AKT1 {S473} (dashed line)
- AKT1 {S473} -> AGAP2 {S472, Y}
- AKT1 {S473} -> GSK3B (MYF5) (dashed line)
- RAF1 {P} -> MAP2K1 {Y218, Y222} (dashed line)
- RAF1 {P} -> MAP2K2 {Y226, T394, Y222} (dashed line)
- MAP2K2 {Y226, T394, Y222} -> MAPK1 {T185, Y187, P} (dashed line)
- MAP2K2 {Y226, T394, Y222} -> MAPK3 {Y204, P, T202} (dashed line)
- MAPK1 {T185, Y187, P} -> JUN {S73} (dashed line)
- MAPK1 {T185, Y187, P} -> CIP2A (dashed line)
- JUN {S73} -> JUN (dashed line)
- JUN drives transcription or translation of ITGB4 (dashed line)
- ITGB4 -> [Pancreatic ductal adenocarcinoma tumorigenesis] (dashed line)
- PTK2 {Y576, Y397} -> [NOS] (dashed line)
- PTK2 {Y576, Y397} -> ARHGEF12 {P}
- PTK2 {Y576, Y397} -> GSK3B (MYF5) (dashed line)
- [NOS] -> [NO] (dashed line)
- SRC {P} -> RAF1 {P} (dashed line)
- RAC1 -> MAPK1 {T185, Y187, P} (dashed line)
- FYN {P} -> AGAP2 {S472, Y}
- FYN {P} -> AKT1 {S473} (dashed line)
- PRKCA -> RAF1 {P} (dashed line)
- PRKCA -> MAPK14 {P} (dashed line)
- PPP2CA (PPP1CA) {Y307} -> DAPK1 {S308}
- PPP2CA (PPP1CA) {Y307} -> PPP2CA (PPP1CA) (promoted by [NO])
- DAPK1 {S308} -> PPP2CA (PPP1CA) {Y307}
- DAPK1 {S308} -> DAPK1 {S308}
- DAPK1 {S308} -> PPP2R1B
- DAPK1 {S308} -> CASP3 (dashed line)
- DAPK1 {S308} -| TP53
- TP53 drives transcription or translation of UNC5B (dashed line)
- UNC5B -> [Promotes adhesion in vascular smooth muscle cells] (dashed line)
- PPP2CA (PPP1CA) -| MAPK1 {T185, Y187, P}
- PPP2CA (PPP1CA) -| MAPK3 {Y204, P, T202}
- YAP1 {S127, S397} -> PPP1CA
- YAP1 {S127, S397} -> YAP1 (dashed line)
- CTGF (CCN2) -> [Chondrocyte proliferation, differentiation and cell adhesion] (dashed line)
- CY <-> NU
- PTPA -> [Tumor supressor] (dashed line)
- ARHGEF12 -> [Osteoclast differentiation] (dashed line)
- RGMA -> [Osteoclast differentiation] (dashed line)
- NEO1 -> [Osteoclast differentiation] (dashed line)
- IL1A -> [Immune responses, inflammation and hematopoiesis] (dashed line)
- CCL2 -> [Chemotactic activity in monocytes and basophils] (dashed line)
- VCAM1 -> [Leukocyte-endothelial cell adhesion] (dashed line)
- SELE -> [Cell adhesion] (dashed line)
- IL6 (RLF) -> [Inflammation, B-cell maturation] (dashed line)
- IL10 -> [B cell survival and proliferation] (dashed line)
- ICAM1 -> [Cell adhesion] (dashed line)
- COL1A (COL1A1) -> [Osteogenic differentiation] (dashed line)
- TNF -> [Regulation of cell proliferation and differentiation] (dashed line)
- ALPL -> [Bone mineralization] (dashed line)

Also drawn, without a connecting line: NTN3; NTN1; Protein (RAF1)

Members (52): RAF1, NTN1, NTN3, NTN4, DAPK1, PPP1CA, NEO1, ARHGEF12, RGMA, DCSTAMP, PRKCA, PPP2R1B, SRC, CIP2A, AGAP2, FYN, YAP1, INPP5D, PLEKHH1, PTPN11, AKT1, JUN, PTK2B, MYF5, TP53, PIK3CA, RAC1, RHOA, UNC5B, ITGB4, RLF, CCL2, PTK2, MAP2K1, MAP2K2, MAPK1, MAPK3, CCN2, PTPA, TNF, IL1A, IL10, COL1A1, ALPL, ICAM1, VCAM1, SELE, MAPK14, CASP3, ROBO4, KDR, CDH5

This is the pathway: Netrin-UNC5B signaling
Homo sapiens pathway, WikiPathways WP4747
Classified as: cancer; cancer pathway

UNC-5 Homolog B (UNC5B) is a member of the dependence receptor family. It can induce two opposite intracellular signaling cascades depending on the presence or absence of the ligand and is thus capable of driving two opposing processes. UNC5B signaling has been implicated in several cancers, where it promotes cell death in the absence of its ligand netrin-1 and increases cell survival in its presence. In addition, inhibition of the ligand has been reported to decrease invasiveness and angiogenesis in tumors. UNC5B signaling pathway has also been reported to be involved in several processes such as neural development, developmental angiogenesis and inflammatory processes. Interaction of UNC5B with netrins activates various signaling modules including ERK1/ERK2, p38 MAPK signaling and PI3k-AKT pathway modules

Linked pathways: Pancreatic ductal adenocarcinoma tumorigenesis; NOS; NO; Promotes adhesion in vascular smooth muscle cells; Chondrocyte proliferation, differentiation and cell adhesion; Tumor supressor; Osteoclast differentiation; Inflammation, B-cell maturation; Chemotactic activity in monocytes and basophils; Regulation of cell proliferation and differentiation; Immune responses, inflammation and hematopoiesis; B cell survival and proliferation; Osteogenic differentiation; Bone mineralization; Cell adhesion; Leukocyte-endothelial cell adhesion
Diagram labels: Netrin-UNC5B signaling; Netrins; LEGEND; Protein; mRNA; Cytoplasm; Auto catalysis; Dephosphorylation; Inhibition; Translocation; Induced activation; Induced catalysis; Nucleus
References:
- An XZ et al. (2016) Netrin-1 suppresses the MEK/ERK pathway and ITGB4 in pancreatic cancer. Oncotarget. PMID 27034160
- Mediero A et al. (2015) Netrin-1 is a critical autocrine/paracrine factor for osteoclast differentiation. J Bone Miner Res. PMID 25483983
- Wang W et al. (2008) Netrin-1 and kidney injury. I. Netrin-1 protects against ischemia-reperfusion injury of the kidney. Am J Physiol Renal Physiol. PMID 18216145
- Llambi F et al. (2001) Netrin-1 acts as a survival factor via its receptors UNC5H and DCC. EMBO J. PMID 11387206
- Ren XR et al. (2008) Tyrosine phosphorylation of netrin receptors in netrin-1 signaling. Neurosignals. PMID 18253061
- Wang H et al. (1999) Netrin-3, a mouse homolog of human NTN2L, is highly expressed in sensory ganglia and shows differential binding to netrin receptors. J Neurosci. PMID 10366627
- Hayano Y et al. (2014) Netrin-4 regulates thalamocortical axon branching in an activity-dependent fashion. Proc Natl Acad Sci U S A. PMID 25288737
- Lv J et al. (2015) Netrin-1 induces the migration of Schwann cells via p38 MAPK and PI3K-Akt signaling pathway mediated by the UNC5B receptor. Biochem Biophys Res Commun. PMID 26116534
- Qi Q et al. (2015) Netrin-1 exerts oncogenic activities through enhancing Yes-associated protein stability. Proc Natl Acad Sci U S A. PMID 26039999
- Bhat SA et al. (2019) A network map of netrin receptor UNC5B-mediated signaling. J Cell Commun Signal. PMID 30084000
- van Gils JM et al. (2012) The neuroimmune guidance cue netrin-1 promotes atherosclerosis by inhibiting the emigration of macrophages from plaques. Nat Immunol. PMID 22231519
- Llambi F et al. (2005) The dependence receptor UNC5H2 mediates apoptosis through DAP-kinase. EMBO J. PMID 15729359
- Hayano Y et al. (2016) Dorsal horn interneuron-derived Netrin-4 contributes to spinal sensitization in chronic pain via Unc5B. J Exp Med. PMID 27856613
- He K et al. (2011) Akt-phosphorylated PIKE-A inhibits UNC5B-induced apoptosis in cancer cell lines in a p53-dependent manner. Mol Biol Cell. PMID 21460185
- Wang W et al. (2009) Netrin-1 increases proliferation and migration of renal proximal tubular epithelial cells via the UNC5B receptor. Am J Physiol Renal Physiol. PMID 19211685
- Lejmi E et al. (2014) Netrin-4 promotes mural cell adhesion and recruitment to endothelial cells. Vasc Cell. PMID 24472220
- Guenebeaud C et al. (2010) The dependence receptor UNC5H2/B triggers apoptosis via PP2A-mediated dephosphorylation of DAP kinase. Mol Cell. PMID 21172653
- Wang J et al. (2017) Neuroprotection Exerted by Netrin-1 and Kinesin Motor KIF1A in Secondary Brain Injury following Experimental Intracerebral Hemorrhage in Rats. Front Cell Neurosci. PMID 29375318
- Tanikawa C et al. (2003) p53RDL1 regulates p53-dependent apoptosis. Nat Cell Biol. PMID 12598906
- Tomizawa K et al. (2003) Oxytocin improves long-lasting spatial memory during motherhood through MAP kinase cascade. Nat Neurosci. PMID 12598900
- Tadagavadi RK et al. (2010) Netrin-1 regulates Th1/Th2/Th17 cytokine production and inflammation through UNC5B receptor and protects kidney against ischemia-reperfusion injury. J Immunol. PMID 20693423
- Lejmi E et al. (2008) Netrin-4 inhibits angiogenesis via binding to neogenin and recruitment of Unc5B. Proc Natl Acad Sci U S A. PMID 18719102
- Huang X et al. (2002) MAX-1, a novel PH/MyTH4/FERM domain cytoplasmic protein implicated in netrin-mediated axon repulsion. Neuron. PMID 12062040
- Mille F et al. (2009) Interfering with multimerization of netrin-1 receptors triggers tumor cell death. Cell Death Differ. PMID 19543238
- Sato T et al. (2017) Functional Roles of Netrin-1 in Osteoblast Differentiation. In Vivo. PMID 28438858
- Hata K et al. (2009) Unc5B associates with LARG to mediate the action of repulsive guidance molecule. J Cell Biol. PMID 19273616
- Tang X et al. (2008) Netrin-1 mediates neuronal survival through PIKE-L interaction with the dependence receptor UNC5B. Nat Cell Biol. PMID 18469807
- Liu J et al. (2014) PKC α regulates netrin-1/UNC5B-mediated survival pathway in bladder cancer. BMC Cancer. PMID 24528886
- Koch AW et al. (2011) Robo4 maintains vessel integrity and inhibits angiogenesis by interacting with UNC5B. Dev Cell. PMID 21238923
- Zhang F et al. (2016) The Robo4 cytoplasmic domain is dispensable for vascular permeability and neovascularization. Nat Commun. PMID 27882935